Drug: Dotinurad (JAN/INN)
KEGG drug D11071
Also called: Urece (TN)

## Properties
* Formula: C14H9Cl2NO4S
* Exact mass: 356.9629
* Mol weight: 358.20

## Efficacy
* Antihyperuricemic, Urate transporter inhibitor

## Targets
* SLC22A12 (URAT1)

## Class
* Musculo-skeletal system agent
* DG03334  Urate transporter inhibitor

## Classification
* Anatomical Therapeutic Chemical (ATC) classification > M MUSCULO-SKELETAL SYSTEM > M04 ANTIGOUT PREPARATIONS > M04A ANTIGOUT PREPARATIONS > M04AB Preparations increasing uric acid excretion > M04AB06 Dotinurad
* Therapeutic category of drugs in Japan > 3  Agents affecting metabolism > 39  Other agents affecting metabolism > 394  Gout preparations > 3949  Others
* Drug groups > Musculo-skeletal system agent > DG03334  Urate transporter inhibitor
* Target-based classification of drugs > Transporters > Solute carrier family > SLC22 > SLC22A12 (URAT1)
* New drug approvals in Japan [br08318.html] > Drugs with new active ingredients
* New drug approvals in the USA, Europe and Japan [br08328.html] > Approval dates by FDA, EMA and PMDA

## Comment
* Therapeutic category: 3949
* ATC code: M04AB06
* Product: D11071<JP>

## Cross-references
* CAS: 1285572-51-1
* PubChem: 375581018
